superoxide radicals degradation in Escherichia coli DH1
Subsystem of iEcDH1_1363, a genome-scale metabolic model of Escherichia coli DH1. It holds 1 reaction and 1 gene.
The model file names no subsystems; reactions are grouped by the subsystem or pathway that their identifiers have in BiGG, VMH, KEGG or MetaCyc, so a group may be only a fragment of its pathway.

1. Superoxide dismutase (SPODMpp), EC 1.15.1.1
   2 H+ + 2 Superoxide anion → Hydrogen peroxide + O2  (periplasm)
   Genes: EcDH1_1994 Closed in the default model.